# KCNK10
Organism: Homo sapiens

Complexes listed under this subunit:
- KCNK10 x4 [PDB; PDB:8qz3, PDB:8qz1, PDB:8qz4, PDB:4bw5, PDB:4xdk, PDB:4xdj, PDB:4xdl, PDB:8qz2]